EC 2.8.2.28: quercetin-3,3'-bissulfate 7-sulfotransferase

Class: Transferases (EC 2.-.-.-) > Transferring sulfur-containing groups (EC 2.8.-.-) > Sulfotransferases (EC 2.8.2.-)
Reaction catalysed:
- quercetin 3,3'-bissulfate + 3'-phosphoadenylyl sulfate = quercetin 3,3',7-trissulfate + adenosine 3',5'-bisphosphate + H(+)
Rhea reactions: quercetin 3,3'-bissulfate + 3'-phosphoadenylyl sulfate = quercetin 3,3',7-trissulfate + adenosine 3',5'-bisphosphate + H(+) (RHEA:21860)
Comments:
- Quercetin 3,4'-bissulfate can also act as acceptor.
